Reaction: H+ + NADPH + O2 + Aflatoxin B1 <-> H2O + NADP+ + Aflatoxin B1-8,9-epoxide (SABIO-RK)

Homo sapiens: unspecific monooxygenase (EC 1.14.14.1), CYP1A2 (P05177). Source: The kinetics of aflatoxin B1 oxidation by human cDNA-expressed and human liver microsomal cytochromes P450 1A2 and 3A4 (PMID 8975785).
  - NADPH + O2 + H+ + Aflatoxin B1 => NADP+ + Aflatoxin B1-8,9-epoxide + H2O; tissue liver; rate law Michaelis-Menten; recombinant; pH 7.6; concentration(Aflatoxin B1) 5e-07 to 0.000512 M, Km(Aflatoxin B1) 4.1e-05 ± 4e-06 M, Vmax 0.04383 ± 0.001 mol s^-1 mol^-1
  - O2 + Aflatoxin B1 + NADPH + H+ => H2O + Aflatoxin B1-8,9-epoxide + NADP+; tissue liver; rate law Michaelis-Menten; pH 7.6; Km(Aflatoxin B1) 3.2e-05 ± 2e-06 M, Vmax 0.0115 ± 0.0003333 mol s^-1 mol^-1, concentration(Aflatoxin B1) 5e-07 to 0.000512 M
  - NADPH + O2 + H+ + Aflatoxin B1 => H2O + NADP+ + Aflatoxin B1-8,9-epoxide; tissue liver; rate law Michaelis-Menten; pH 7.6; concentration(Aflatoxin B1) 5e-07 to 0.000512 M, Vmax 0.007833 ± 0.0003333 mol s^-1 mol^-1, Km(Aflatoxin B1) 4.7e-05 ± 7e-06 M
  - NADPH + O2 + Aflatoxin B1 + H+ => NADP+ + H2O + Aflatoxin B1-8,9-epoxide; tissue liver; rate law Michaelis-Menten; pH 7.6; concentration(Aflatoxin B1) 5e-07 to 0.000512 M, Km(Aflatoxin B1) 3.5e-05 ± 1e-06 M, Vmax 0.006 ± 0.0001667 mol s^-1 mol^-1
Homo sapiens: unspecific monooxygenase (EC 1.14.14.1), CYP3A4 (P08684). Source: The kinetics of aflatoxin B1 oxidation by human cDNA-expressed and human liver microsomal cytochromes P450 1A2 and 3A4 (PMID 8975785).
  - H+ + NADPH + Aflatoxin B1 + O2 => Aflatoxin B1-8,9-epoxide + NADP+ + H2O; tissue liver; rate law Hill Cooperativity; recombinant; pH 7.6; Hill coefficient(Aflatoxin B1) 1.8 ± 0.1, concentration(Aflatoxin B1) 5e-07 to 0.000512 M, Hill constant(Aflatoxin B1) 0.006 ± 0.0012 M, Vmax 0.1033 ± 0.003333 mol s^-1 mol^-1
  - NADPH + Aflatoxin B1 + H+ + O2 => Aflatoxin B1-8,9-epoxide + NADP+ + H2O; tissue liver; rate law Hill Cooperativity; pH 7.6; Hill coefficient(Aflatoxin B1) 1.6 ± 0.1, Vmax 0.025 ± 0.001667 mol s^-1 mol^-1, Hill constant(Aflatoxin B1) 0.0036 ± 0.0005 M, concentration(Aflatoxin B1) 5e-07 to 0.000512 M
  - Aflatoxin B1 + NADPH + O2 + H+ => NADP+ + Aflatoxin B1-8,9-epoxide + H2O; tissue liver; rate law Hill Cooperativity; pH 7.6; Hill constant(Aflatoxin B1) 0.003 ± 0.0004 M, Hill coefficient(Aflatoxin B1) 1.6 ± 0.1, concentration(Aflatoxin B1) 5e-07 to 0.000512 M, Vmax 0.03833 ± 0.001667 mol s^-1 mol^-1
  - Aflatoxin B1 + H+ + O2 + NADPH => Aflatoxin B1-8,9-epoxide + H2O + NADP+; tissue liver; rate law Hill Cooperativity; pH 7.6; Hill coefficient(Aflatoxin B1) 1.7 ± 0.1, concentration(Aflatoxin B1) 5e-07 to 0.000512 M, Vmax 0.02333 ± 0.001667 mol s^-1 mol^-1, Hill constant(Aflatoxin B1) 0.0044 ± 0.0013 M